Mapping the genetic and tissular diversity of 64 phenolic compounds in Citrus species using a UPLC–MS approach
Mapping the genetic and tissular diversity of 64 phenolic compounds in Citrus species using a UPLC–MS approach. Marie Durand-Hulak, et al. Ann Bot. 2015 Apr;115(5):861-877. PMC4373293, F5

Comparison of the biosynthesis and accumulation of phenolic compounds between ‘Clementine’ and ‘Star Ruby’ grapefruit. A simplified polyphenol biosynthetic pathway, starting from phenylalanine, was constructed on the basis of ‘omics’ data from previous studies in Citrus (; ; and on the basis of the metabolite patterns found in the flavedo of ‘Clementine’ and ‘Star Ruby’ grapefruit. Accordingly, the compounds not quantifiable in these tissues were deliberately omitted. This simplified scheme does not display all possible routes between metabolites. For example, luteolin can also be formed via eriodictyol, which is not presented here. Arrows indicate one or several enzymatic steps of the pathway. Dotted arrows represent enzymes that are uncharacterized in Citrus. For the sake of clarity, details about enzymes are omitted within the classes of phenolic compounds. The contents of quantifiable end-products are presented. Concentrations of the indicated metabolites were measured in the flavedo of ripe fruits using the method developed in this study. ‘Clementine’ is represented in orange and ‘Star Ruby’ grapefruit in purple. Contents are expressed in mg kg–1 dry wt and are means (n = 5 biological replicates) ± s.d. Different letters indicate significant differences between ‘Clementine’ and ‘Star Ruby’ grapefruit at α = 0·05. The contents of phenolic compounds are also expressed in µmol phenylalanine equivalent per g dry wt. The sum is equivalent to the total amount of phenylalanine contained in soluble phenolic compounds. The proportions of each class were determined in relation to this total amount of phenolic rings and are shown close to the corresponding arrows in orange for ‘Clementine’ and in purple for ‘Star Ruby’. This information highlights the rate-limiting nodes/enzymes in the pathway. For example, in ‘Clementine’ flavones, flavanones and flavonols represent almost 100 % of the total phenolic rings (11·5 µmol g–1 dry wt), whereas in ‘Star Ruby’ grapefruit this percentage is around 50 %. Abbreviations for the main enzymes: CHS, chalcone synthase; CHI, chalcone isomerase; C2′H, p-coumaroyl CoA 2′-hydroxylase; C4H, cinnamate-4-hydroxylase; 4CL, 4-coumarate CoA ligase; F3H, flavanone 3-hydroxylase; FNS, flavone synthase; MS, marmesin synthase; PAL, phenylalanine ammonia lyase; PT, prenyltransferase; PS, psoralen synthase.
